MNXR134918: 8-methyl-nonanoyl-ACP:malonyl-[acyl-carrier-protein] C-acyltransferase (decarboxylating)

Reaction: CO2 + ACP + 10-methyl-3-oxo-undecanoyl-ACP = Malonyl-acyl-carrierprotein- + 8-methyl-nonanoyl-ACP
Not balanced or not checked.
Compounds:
- CO2 (MNXM13; chebi:16526), CO2, charge 0, SMILES O=C=O
- ACP (MNXM740696; seedM:cpd11493)
- 10-methyl-3-oxo-undecanoyl-ACP (MNXM9656; seedM:cpd11558)
- Malonyl-acyl-carrierprotein- (MNXM731940; seedM:cpd11492)
- 8-methyl-nonanoyl-ACP (MNXM8219; seedM:cpd11557)
EC numbers: 2.3.1.0

The same reaction in each source database:
- ModelSEED rxn05421 (8-methyl-nonanoyl-ACP:malonyl-[acyl-carrier-protein] C-acyltransferase (decarboxylating)): Malonyl-acyl-carrierprotein- + 8-methyl-nonanoyl-ACP = CO2 + ACP + 10-methyl-3-oxo-undecanoyl-ACP
